MNXR107473: palmitoyl-CoA:ecdysone O-palmitoyltransferase

Reaction: hexadecanoyl-CoA + ecdysone = ecdysone hexadecanoate + CoA
Mass and charge balanced.
EC numbers: 2.3.1.139 (ecdysone O-acyltransferase)

The same reaction in each source database:
- KEGG R02375 (palmitoyl-CoA:ecdysone O-palmitoyltransferase): Palmitoyl-CoA + Ecdysone <=> CoA + Ecdysone palmitate
- MetaCyc ECDYSONE-O-ACYLTRANSFERASE-RXN: palmitoyl-CoA + ecdysone => ecdysone palmitate + coenzyme A
- Rhea 15217: ecdysone + hexadecanoyl-CoA = ecdysone hexadecanoate + CoA
- ModelSEED rxn01708 (Palmitoyl-CoA:ecdysone O-palmitoyltransferase; R02375; acyl-CoA:ecdysone acyltransferase; ecdysone O-acyltransferase; fatty acyl-CoA:ecdysone acyltransferase; palmitoyl-CoA:ecdysone palmitoyltransferase): Palmitoyl-CoA + Ecdysone = CoA + Ecdysone palmitate
